Organism: Homo sapiens

Receptors in cell-cell communication lists:
- DSCAM (Cell adhesion molecule DSCAM): listed by Cellinker (via LIANA), LIANA consensus, NicheNet v2
- TNFSF8 (Tumor necrosis factor ligand superfamily member 8): listed by Cellinker (via LIANA), LIANA consensus

Ligand: PSG4
Protein name: Pregnancy-specific beta-1-glycoprotein 4